ZC4H2 (Homo sapiens): relations recorded in Comparative Toxicogenomics Database

ZC4H2 is affected by N(alpha)-methyl-L-tryptophan [PMID 31054353]; acrylamide [PMID 32763439]; atrazine [PMID 22378314]; benzo[a]pyrene [PMID 27901495]; cadmium atom [PMID 35301059]; cisplatin [PMID 27392435]; doxorubicin [PMID 29803840]; entinostat [PMID 27188386]; nickel sulfate [PMID 22714537]; sodium arsenite [PMID 22714537, 34032870]; sunitinib [PMID 31533062]; temozolomide [PMID 31758290]; valproic acid [PMID 25979313, 37505509].